RutR regulon
Alteromonadales bacterium TW-7, RegPrecise 3

Biological process: Pyrimidine utilization
Effector: Uracil
Regulator family: TetR
Regulator locus tag: ATW7_02067
Regulog: RutR - Alteromonadales
Regulator type: Transcription factor
Regulation mode: repressor
Size: 9 genes in 2 operons
Method: comparative genomics reconstruction; positions are relative to the first gene's start codon

Regulated operons:
Operon rutR
  Site: AATTGACCTTTCGGTCAGTA at -61 (score 5.3)
  rutR (ATW7_02067): Transcriptional regulator RutR of pyrimidine catabolism, TetR family
Operon xdhA-xdhB-xdhC-pucL-pucM-guaD-COG3748-COG0726
  Sites: ACATATCCTTTTGGTCAGGT at -328 (score 5.1); AGTTAACCGATCGGTCAGGC at -148 (score 4.9)
  xdhA (ATW7_02017): Xanthine dehydrogenase, iron-sulfur cluster and FAD-binding subunit A (1.17.1.4)
  xdhB (ATW7_02012): Xanthine dehydrogenase, molybdenum binding subunit (EC 1.17.1.4)
  xdhC (ATW7_02007): XdhC protein (assists in molybdopterin insertion into xanthine dehydrogenase)
  pucL (ATW7_02002): Uricase (EC 1.7.3.3)
  pucM (ATW7_01997): Hydroxyisourate hydrolase (EC 3.5.2.17)
  guaD (ATW7_01992): Guanine deaminase (EC 3.5.4.3)
  COG3748 (ATW7_01987): hypothetical protein, COG3748
  COG0726 (ATW7_01982): putative polysaccharide deacetylase family protein
